AHR (aryl hydrocarbon receptor)
Signalling relations curated in SPIKE. Organism: Homo sapiens.

Member of: AHR/ARNT (complex)
Interacts with: AIP (Y2H) [PMID 17145710]; BMAL1 [PMID 9079689]; ARNT (Y2H) [PMID 17145710]; NCOR2 (Y2H) [PMID 17145710]; NCOA7 (Y2H) [PMID 17145710]; TBP (IP) [PMID 16713569]; RB1 (Y2H) [PMID 17145710]